Organism: Oryza sativa

Steps in order:

Step 1. Anthranilate synthase
Reaction: L-Gln + chorismate => L-Glu + PYR + anthranilate
Compartment: chloroplast
Catalyst: anthranilate synthase, anthranilate synthase activity (EC 4.1.3.27)
Where:
  L-Gln = L-glutamine zwitterion
  chorismate = chorismic acid
  L-Glu = L-glutamate(1-)
  PYR = pyruvate
  anthranilate = anthranilic acid
  anthranilate synthase = complex of anthranilate synthase alpha subunit, anthranilate synthase beta subunit
  anthranilate synthase alpha subunit = any of anthranilate synthase alpha-subunit (Os03g0264400) (ASA2), Anthranilate synthase alpha-subunit (Os03g0826500) (ASA1), Anthranilate synthase alpha-subunit (Os03g0826500) (ADCS)
  anthranilate synthase beta subunit = any of anthranilate synthase beta-subunit 1 (Os04g0463500) (ASB1), anthranilate synthase beta-subunit 2 (Os03g0718000) (ASB2)
Followed by: step 2

Step 2. Anthranilate phosphoribosyltransferase
Reaction: PRPP + anthranilate => N-(5'-phosphoribosyl)-anthranilate + PPi
Compartment: chloroplast
Catalyst: anthranilate phosphoribosyltransferase, anthranilate phosphoribosyltransferase activity (EC 2.4.2.18)
Where:
  PRPP = 5-O-phosphono-alpha-D-ribofuranosyl diphosphate
  N-(5'-phosphoribosyl)-anthranilate = N-(5-phospho-beta-D-ribosyl)anthranilic acid
  anthranilate phosphoribosyltransferase = any of anthranilate phosphoribosyltransferase (Os02g0131200), anthranilate phosphoribosyltransferase (Os03g0126000)
Followed by: step 3

Step 3. Phosphoribosylanthranilate isomerase
Reaction: N-(5'-phosphoribosyl)-anthranilate => 1-(o-carboxyphenylamino)-1'-deoxyribulose-5'-phosphate
Compartment: chloroplast
Catalyst: phosphoribosylanthranilate isomerase (Os02g0266000), phosphoribosylanthranilate isomerase activity (EC 5.3.1.24)
Where:
  1-(o-carboxyphenylamino)-1'-deoxyribulose-5'-phosphate = 1-(2-carboxyphenylamino)-1-deoxy-D-ribulose 5-phosphate
Followed by: step 4

Step 4. indole-3-glycerol-phosphate synthase
Reaction: 1-(o-carboxyphenylamino)-1'-deoxyribulose-5'-phosphate => CO2 + H2O + indole-3-glycerol-phosphate
Compartment: chloroplast
Catalyst: indole-3-glycerol phosphate synthase (Os09g0255400), indole-3-glycerol-phosphate synthase activity (EC 4.1.1.48)
Where:
  indole-3-glycerol-phosphate = 1-C-(indol-3-yl)glycerol 3-phosphate
Followed by: step 5

Step 5. Indole-3-glycerol-phosphate lyase
Reaction: indole-3-glycerol-phosphate => D-glyceraldehyde-3-phosphate + indole
Compartment: chloroplast
Catalyst: tryptophan synthase, indole-3-glycerol-phosphate lyase activity (EC 4.1.2.8)
Where:
  D-glyceraldehyde-3-phosphate = glyceraldehyde 3-phosphate
  indole = 1H-indole
  tryptophan synthase = complex of tryptophan synthase alpha-subunit (Os03g0797300), tryptophan synthase beta subunit
  tryptophan synthase alpha-subunit (Os03g0797300) = any of Tryptophan synthase alpha-subunit (Os03g0797500), Tryptophan synthase alpha-subunit (Os07g0182100), Tryptophan synthase alpha-subunit (Os03g0797000), Tryptophan synthase alpha-subunit (Os03g0797400), Tryptophan synthase alpha-subunit (Os03g0797300)
  tryptophan synthase beta subunit = any of tryptophan synthase beta chain 1 (Os08g0135900), tryptophan synthase beta chain 2 (Os06g0632200)
Followed by: step 6

Step 6. Tryptophan synthase
Reaction: L-Ser + indole => H2O + L-Trp
Compartment: chloroplast
Catalyst: tryptophan synthase, tryptophan synthase activity (EC 4.2.1.20)
Where:
  L-Ser = L-serine zwitterion
  L-Trp = L-tryptophan zwitterion

Genes (16): ADCS, ASA1, ASA2, ASB1, ASB2, Os02g0131200, Os02g0266000, Os03g0126000, Os03g0797000, Os03g0797300, Os03g0797400, Os03g0797500, Os06g0632200, Os07g0182100, Os08g0135900, Os09g0255400

Pathway: Tryptophan biosynthesis
Plant Reactome R-OSA-1119494; GO: L-tryptophan biosynthetic process (GO:0000162)

Part of: Amino acid biosynthesis

Data source: RiceCyc